Source: MetaCyc pathway diagram

Processes:
1. 2-carboxy-1,4-naphthoquinol => lawsone

The pathway described above is: lawsone biosynthesis

Identifier: PWY-5801
